Pathway figure: Oncogenic Role of H
Paper: The role of MAPK pathway in gastric cancer: unveiling molecular crosstalk and therapeutic prospects. Weiwei Yuan, et al. J Transl Med. 2024;22(NA). PMC11667996, F2
Possible Homo sapiens genes, matched automatically to the figure's text: RHOA, SRC, GRB2, SRF, ELK1

Caption: Oncogenic Role of H. pylori in Gastric Cancer Pathogenesis: The internalization of the CagA protein by gastric epithelial cells triggers chronic inflammation, amplifying its carcinogenic effects. Various adhesins enable H. pylori to attach to host cells, establishing a Type IV secretion system (T4SS) that translocates CagA into the host cytoplasm. Inside the cell, CagA interacts with SHP2 phosphatase or Grb2, activating pathways that increase interleukin-8 (IL-8) and stimulate AP-1 via the Ras/Raf/ERK cascade(including NK-κB and MAPK pathways). Once activated, ERK translocates to the nucleus to phosphorylate ELK1, which, in conjunction with serum response factor (SRF), binds to the serum response element (SRE) on DNA, thereby enhancing the expression of proto-oncogenes c-Fos and c-Jun, which are essential for cell cycle progression and proliferation. In a parallel signaling cascade, cortactin phosphorylation activates focal adhesion kinase (FAK), leading to further phosphorylation events. Additionally, PAR1b inhibits guanine nucleotide exchange factor-H1 (GEF-H1) specificity for RhoA, thereby activating the c-Jun N-terminal kinase (JNK) pathway. This cascade enhances cell proliferation, cytoskeletal reorganization, and inflammation, all contributing to tumorigenesis
